RPL34: innate immunity interactions
Curated in InnateDB. Organism: Homo sapiens.

- RNF2 (RING1B) physically associates with RPL34 (physical association). anti bait coimmunoprecipitation, epithelial cell, prostate gland, PMID 24457600